Alloxan
Oryctolagus cuniculus, Comparative Toxicogenomics Database, MeSH D000496

Alloxan results in increased expression of protein:
- EDNRA, EDNRB, ROCK1 (PMID 12605241)
- CYP2E1 (PMID 17034923)

Alloxan results in increased expression of mRNA:
- EDNRA, EDNRB, ROCK1 (PMID 12605241)

Alloxan results in increased activity of protein:
- CAT (PMID 19778221)
- PCK2 (PMID 20934416)

Alloxan affects the activity of protein:
- GSR (PMID 19778221)

Interactions in context:
- Alloxan affects the reaction [CYP2E1 protein results in decreased methylation of Dimethylnitrosamine] (PMID 17034923)
- [acetovanillone co-treated with Alloxan] results in decreased activity of PCK1 protein (PMID 20934416)
- acetovanillone inhibits the reaction [Alloxan results in increased activity of PCK2 protein] (PMID 20934416)

Effects on cell and tissue processes:
- Alloxan affects glutathione metabolic process, in Pancreas (PMID 19778221)
- Alloxan affects glutathione metabolic process, in Kidney (PMID 19778221)
- Alloxan affects glutathione metabolic process, in Testis (PMID 19778221)
- [Alloxan affects glutathione metabolic process] which results in decreased abundance of Glutathione, in Pancreas (PMID 19778221)
- [Alloxan affects glutathione metabolic process] which results in decreased abundance of Glutathione, in Kidney (PMID 19778221)
- [Alloxan affects glutathione metabolic process] which results in increased abundance of Glutathione, in Testis (PMID 19778221)
- Alloxan results in increased glutathione peroxidase activity, in Pancreas (PMID 19778221)
- Alloxan results in increased glutathione peroxidase activity, in Testis (PMID 19778221)
- Alloxan affects reactive nitrogen species metabolic process, in Pancreas (PMID 19778221)
- Alloxan affects reactive nitrogen species metabolic process, in Kidney (PMID 19778221)
- Alloxan affects reactive nitrogen species metabolic process, in Heart (PMID 19778221)
- [Alloxan affects reactive nitrogen species metabolic process] which results in increased abundance of 3-nitrotyrosine, in Pancreas (PMID 19778221)
- [Alloxan affects reactive nitrogen species metabolic process] which results in increased abundance of 3-nitrotyrosine, in Kidney (PMID 19778221)
- [Alloxan affects reactive nitrogen species metabolic process] which results in increased abundance of 3-nitrotyrosine, in Heart (PMID 19778221)
